Ferroptosis in Different Pathological Contexts Seen through the Eyes of Mitochondria
Ferroptosis in Different Pathological Contexts Seen through the Eyes of Mitochondria. V. Otasevic, et al. Oxid Med Cell Longev. 2021;2021:5537330. PMC8205588, F1

The main cellular pathways related to ferroptosis and potential targets for its manipulation (induction or inhibition). The main regulatory pathway of ferroptosis involves the cysteine-GSH-GPX4-lipid peroxide axis. Cysteine is transported into the cell via xCT in its oxidized form (cystine). One of the main roles of cysteine is the synthesis of glutathione (GSH), a process in which the key-limiting step is catalysed by glutamate-cysteine ligase (GCL). GSH serves as a cofactor of glutathione peroxidase 4 (GPX4), which reduces lipid peroxides to their alcohol form. Alternatively, lipid peroxides can be reduced by ubiquinol residing in the membrane compartments of the cell. In this way, produced ubiquinone is reduced back to its alcohol form by the action of ferroptosis-suppressor protein 1 (FSP1). The central event in the lipid peroxide production pathway is the Fenton reaction, a reaction between Fe2+ and H2O2. The iron is imported into the cell as an iron-loaded transferrin-transferrin receptor 1 (TFR1) complex via receptor-mediated endocytosis. In the endosome (an acidic environment), free Fe3+ is converted to Fe2+ by the transmembrane metalloreductase STEAP3 and released into the cytoplasm via the divalent metal transporter 1 (DMT1). Red arrows represent potential activators of ferroptosis: (i) inhibitors of xCT (erastin, sulfasalazine), (ii) the inhibitor of GSH biosynthesis and GCL (buthionine sulfoximine (BSO)), and (iii) the inhibitor of GPX (Ras-selective lethal 3 (RSL3)). Green arrows represent potential ferroptosis inhibitors: (i) alternative source of cysteine (N-acetylcysteine (NAC)) and (ii) lipid peroxide scavengers (vitamin E, ferrostatin-1). This figure was created using Servier Medical Art templates, which are licensed under the Creative Commons Attribution 3.0 Unported License (https://smart.servier.com).

Possible Homo sapiens genes, matched automatically to the figure's text: GPX4, NCOA4, STEAP3
Possible Mus musculus genes, matched automatically to the figure's text: Gpx4, Ncoa4, Steap3
